Reaction: 1,2-Diacyl-sn-glycerol(18:2(9Z,12Z)/18:3(9Z,12Z,15Z)) (MNXM1091556) + ATP (MNXM3) = 1-9,12-octadecadienoyl-2-9,12,15-octadecatrienoyl-sn-glycerol-3-phosphate (MNXM1093566) + ADP (MNXM40333)
Not balanced or not checked.
Compounds:
- 1,2-Diacyl-sn-glycerol(18:2(9Z,12Z)/18:3(9Z,12Z,15Z)) (MNXM1091556; biggM:12dgr182n6183n3)
- ATP (MNXM3; chebi:30616), C10H12N5O13P3, charge -4, SMILES NC1=NC=NC2=C1N=CN2[C@@H]1O[C@H](COP(=O)([O-])OP(=O)([O-])OP(=O)([O-])[O-])[C@@H](O)[C@H]1O
- 1-9,12-octadecadienoyl-2-9,12,15-octadecatrienoyl-sn-glycerol-3-phosphate (MNXM1093566; biggM:pa182n6183n3)
- ADP (MNXM40333; chebi:456216), C10H12N5O10P2, charge -3, SMILES NC1=NC=NC2=C1N=CN2[C@@H]1O[C@H](COP(=O)([O-])OP(=O)([O-])[O-])[C@@H](O)[C@H]1O

The same reaction in each source database:
- BiGG: ADP C10H12N5O10P2 + H+ + 1-9,12-octadecadienoyl-2-9,12,15-octadecatrienoyl-sn-glycerol-3-phosphate = ATP C10H12N5O13P3 + 1,2-Diacyl-sn-glycerol(18:2(9Z,12Z)/18:3(9Z,12Z,15Z))

Names: Diacylglycerol kinase(18:2(9Z,12Z)/18:3(9Z,12Z,15Z))

Source identifiers: BiGG DAGK_LNA_ALNA_c
MetaNetX MNXR155612
